Organisms with evidence: not recorded in this copy
Source: MetaCyc
The source copy stores no step order; order and directions below are inferred from shared metabolites.

Reaction steps:
1. CMP-3-deoxy-β-D-manno-octulosonate + lipid IVA (Brucella) => alpha-Kdo-(2->6)-lipid IVA (Brucella) + CMP + H+ (EC 2.4.99.12)
   enzyme: lipid IV(A) 3-deoxy-D-manno-octulosonic acid transferase, gene not recorded
2. CMP-3-deoxy-β-D-manno-octulosonate + alpha-Kdo-(2->6)-lipid IVA (Brucella) => α-Kdo-(2->4)-α-Kdo-(2→6)-lipid IVA (Brucella) + CMP + H+ (EC 2.4.99.13)
   enzyme: lipid IV(A) 3-deoxy-D-manno-octulosonic acid transferase, gene not recorded

This is the pathway Kdo transfer to lipid IVA (Brucella)

Identifier: PWY2B4Q-6
Pathway class: Kdo Transfer to Lipid IVA
Expected taxonomic range: Rhizobiales
